Relations of Homo sapiens STEAP3 in Comparative Toxicogenomics Database, through Pathway Commons
This database curates links between chemicals and genes. Its gene-to-gene pairs are inferred by rule, often only because both genes are linked to the same chemical, so the cited papers may not show a direct effect.

STEAP3 has its expression controlled by INS [PMID 28628672]; NOG [PMID 27188386]; PPARA [PMID 19710929].
STEAP3 is affected by 17beta-estradiol [PMID 23019147, 31614463]; 3-isobutyl-1-methyl-7H-xanthine [PMID 28628672]; 4,4'-sulfonyldiphenol [PMID 28628672]; Aflatoxin B2 alpha [PMID 30157460]; Arsenic [PMID 25304211]; CGP 52608 [PMID 28238834]; Copper [PMID 30911355]; N(alpha)-methyl-L-tryptophan [PMID 31054353]; S-(1,2-dichlorovinyl)-L-cysteine [PMID 35811015]; aflatoxin B1 [PMID 27153756, 30157460]; all-trans-retinoic acid [PMID 23724009, 23830798]; benzene-1,2,4-triol [PMID 24530881]; benzo[a]pyrene [PMID 20064835, 20106945, 26001963, 26238291, 27901495]; bisphenol A [PMID 28628672]; calcitriol [PMID 26485663]; chelator [PMID 30911355]; cisplatin [PMID 27392435]; cobalt dichloride [PMID 19320972, 19376846]; copper(II) sulfate [PMID 19549813]; dexamethasone [PMID 28628672]; diazinon [PMID 22964155]; diethylstilbestrol [PMID 36621641]; dorsomorphin [PMID 27188386]; entinostat [PMID 26272509, 27188386]; ethylparaben [PMID 37690743].
STEAP3 is affected by formaldehyde [PMID 23649840]; genistein [PMID 23019147]; indometacin [PMID 28628672]; ketoconazole [PMID 36621641]; lipopolysaccharide [PMID 35811015]; methyl methanesulfonate [PMID 23649840]; nickel sulfate [PMID 22714537]; panobinostat [PMID 26272509, 27188386]; paracetamol [PMID 29067470]; phenylmercury acetate [PMID 26272509, 27188386]; pirinixic acid [PMID 19710929]; sunitinib [PMID 31533062]; temozolomide [PMID 31758290]; trichostatin A [PMID 24935251]; triclosan [PMID 30510588]; urethane [PMID 28818685]; valproic acid [PMID 24383497, 26272509, 27188386, 28001369].
STEAP3 is in a complex with RORA.